Cellular and molecular mechanisms of angiogenesis
Parasites as Modulators of Angiogenesis: Implications for Vascular Biology and Pathogenesis. Tonathiu Rodríguez, et al. Pathogens. 2026 Apr;15(4). PMC13119193, F1

Cellular and molecular mechanisms of angiogenesis. (A) Hypoxic microenvironment induced by HIF-1α, promoting VEGF expression and the formation of a gradient that guides angiogenesis. (B) Cellular response and vascular remodeling: Macrophages, lymphocytes, and neutrophils secrete proangiogenic factors such as VEGF, FGF, PDGF, and MMPs. Endothelial tip cells (specialized motile cells in blood vessels) initiate sprouting, whereas stalk cells extend the vessel. Metalloproteinases remodel the extracellular matrix, and VEGFR, PDGFR, EGFR, and TGF-β receptors regulate signaling pathways involved in the formation and stabilization of new vessels

Candidate Homo sapiens genes, from OCR of the figure and alias matching: VEGFA, VEGFB, VEGFC, VEGFD, PGF, HIF1A, PDGFA, PDGFB, PDGFC, PDGFD, PDGFRB, PDGFRA, TGFB1, TGFB2, TGFB3, KDR, FLT1, FLT4, TUBE1, KAT5, METTL8, ITFG1, TIPRL, EGF, EGFR, MMP1, MMP2, MMP3, MMP7, MMP8, MMP9, MMP10, MMP11, MMP12, MMP13, MMP14, MMP15, MMP16, MMP17, MMP19, MMP20, MMP21, MMP23B, MMP24, MMP25, MMP26, MMP27, MMP28
